MNXR122739: RXN-9278.c

Reaction: 3,4-dihydroxy-5-(all-trans-nonaprenyl)benzoate + NADP(+) + H2O = H(+) + 4-hydroxy-3-(all-trans-nonaprenyl)benzoate + O2 + NADPH
Mass and charge balanced.
EC numbers: 1.14.13.-; 1.14.13.M81

The same reaction in each source database:
- MetaCyc RXN-9278: 4-hydroxy-3-nonaprenylbenzoate + dioxygen + NADPH + H+ => 3,4-dihydroxy-5-all-trans-nonaprenylbenzoate + H2O + NADP+
- ModelSEED rxn25475 (RXN-9278.c): NADPH + O2 + H+ + Nonaprenyl-4-hydroxybenzoate = H2O + NADP + 3,4-dihydroxy-5-all-trans-nonaprenylbenzoate
